Complex: Nav1.3 voltage-gated sodium channel complex, SCN1B-SCN2B variant
Organism: Homo sapiens
Complex Portal accession: CPX-8661
Assembly: Heterotrimer

Voltage-gated sodium (Nav) channel required for the initiation and transmission of electrical impulses and carries Na+ inward across an excitable membrane. SNCA3 channels are found primarily in the central nervous system and are involved in neuronal development, hormone secretion and pain perception.

Properties: The heterotrimeric channel consists of a single pore-forming alpha subunit, a non-covalently linked beta1 or beta3 subunit, and a covalently disulfide-linked beta2 or beta4 subunit. The alpha-subunit has 24 transmembrane segments organized into four domains, each of which contains 6 segments (S1-S6). The first four segments (S1-S4) of each domain form the voltage-sensor domain, and S5, S6 and the pore-loop between them form the central pore through which Na+ ions travel down their electrochemical gradient. The intracellular ends of the four pore-lining S6 helices form an activation gate at the intracellular surface of the membrane whilst the loop connecting domains III and IV forms an inactivation gate.

Gene Ontology: voltage-gated sodium channel complex (GO:0001518); voltage-gated sodium channel activity (GO:0005248); membrane depolarization during action potential (GO:0086010)

Components:
1. SCN2B (Sodium channel regulatory subunit beta-2, UniProt O60939), 1 copy
2. SCN1B (Sodium channel regulatory subunit beta-1, UniProt Q07699), 1 copy
3. SCN3A (Sodium channel protein type 3 subunit alpha, UniProt Q9NY46), 1 copy

Disease: A form of epileptic encephalopathy, a heterogeneous group of severe early-onset epilepsies characterized by refractory seizures, neurodevelopmental impairment, and poor prognosis. Development is normal prior to seizure onset, after which cognitive and motor delays become apparent. DEE62 is characterized by onset of seizures in the first year of life [MONDO:0033371].; An autosomal dominant form of epilepsy characterized by focal seizures arising from different cortical regions, including the temporal, frontal, parietal, and occipital lobes. Seizure types commonly include temporal lobe epilepsy, frontal lobe epilepsy, and nocturnal frontal lobe epilepsy. Some patients may have intellectual disability or autism spectrum disorders. Seizure onset usually occurs in the first or second decades, although later onset has been reported, and there is phenotypic variability within families. A subset of patients have structural brain abnormalities. Penetrance of the disorder is incomplete. FFEVF4 is characterized by onset of focal seizures in the first years of life. [MONDO:0054776].
Rhea reactions: RHEA:34963
Reactome: R-HSA-443632
PDB structures: 7W7F
EMDB maps: EMD-32341, EMD-32343
Evidence: physical interaction evidence used in manual assertion (ECO:0000353); wwpdb:7W77
References: PMID 22473783, PMID 22992729, PMID 33712547